Regulon: whiB5 regulon
Species: Mycobacterium tuberculosis H37Rv
Database: Abasy Atlas
Regulator gene: transcriptional regulator WhiB5

Activated targets (15):
- rtcB, RNA-splicing ligase RtcB: weak evidence
- Rv0030, hypothetical protein: weak evidence
- Rv2409c, hypothetical protein: weak evidence
- Rv2078, hypothetical protein: weak evidence
- glyA2, serine hydroxymethyltransferase: weak evidence
- cas6, CRISPR-associated endoribonuclease Cas6: weak evidence
- Rv0309, hypothetical protein: weak evidence
- Rv0029, hypothetical protein: weak evidence
- cut3, cutinase: weak evidence
- Rv3468c, dTDP-glucose 4,6-dehydratase: weak evidence
- Rv2077A, hypothetical protein: weak evidence
- Rv2799, membrane protein: weak evidence
- eccB4, ESX-4 secretion system protein EccB4: weak evidence
- Rv3492c, Mce associated protein: weak evidence
- Rv2798c, hypothetical protein: weak evidence

Repressed targets (1):
- ctpD, cobalt/nickel-exporting P-type ATPase: weak evidence

Targets with no stated sign (38):
- eccD5, ESX-5 type VII secretion system protein EccD: weak evidence
- Rv2026c, universal stress protein: weak evidence
- prcA, proteasome subunit alpha: weak evidence
- Rv3632, membrane protein: weak evidence
- Rv1904, hypothetical protein: weak evidence
- epiA, nucleotide-sugar epimerase EpiA: weak evidence
- PE_PGRS7, PE-PGRS family protein PE_PGRS7: weak evidence
- Rv2943, insertion sequence element IS1533 transposase: weak evidence
- Rv3216, pseudo: weak evidence
- Rv0421c, hypothetical protein: weak evidence
- Rv2658c, prophage protein: weak evidence
- Rv3577, hypothetical protein: weak evidence
- Rv3160c, TetR family transcriptional regulator: weak evidence
- Rv0738, hypothetical protein: weak evidence
- Rv0095c, hypothetical protein: weak evidence
- ppsE, phthiocerol synthesis polyketide synthase type I PpsE: weak evidence
- ppsD, phthiocerol synthesis polyketide synthase type I PpsD: weak evidence
- dinG, ATP-dependent helicase DinG: weak evidence
- prfB, peptide chain release factor PrfB: weak evidence
- Rv0122, hypothetical protein: weak evidence
- Rv2240c, hypothetical protein: weak evidence
- lysX, bifunctional lysine--tRNA ligase/phosphatidylglycerol lysyltransferase: weak evidence
- PE_PGRS55, PE-PGRS family protein PE_PGRS55: weak evidence
- cysNC, bifunctional sulfate adenyltransferase subunit 1 CysN/adenylylsulfate kinase CysC: weak evidence
- fadE23, acyl-CoA dehydrogenase FadE23: weak evidence
- atpA, ATP synthase subunit alpha: weak evidence
- Rv0219, transmembrane protein: weak evidence
- Rv1290c, hypothetical protein: weak evidence
- Rv3361c, hypothetical protein: weak evidence
- Rv3104c, transmembrane protein: weak evidence
- Rv3060c, GntR family transcriptional regulator: weak evidence
- Rv0378, hypothetical protein: weak evidence
- yrbE1A, membrane protein: weak evidence
- mptA, alpha(1->6)-mannopyranosyltransferase A: weak evidence
- Rv0579, hypothetical protein: weak evidence
- PE17, PE family protein PE17: weak evidence
- dnaK, chaperone protein DnaK: weak evidence
- Rv0461, transmembrane protein: weak evidence
